Organism: Arabidopsis thaliana
Source: ATRM (Arabidopsis Transcriptional Regulatory Map)

Activated targets (3):
- APX1 (AT1G07890), ascorbate peroxidase 1: PMID 17112521
- APX2 (AT3G09640), ascorbate peroxidase 2: PMID 17112521, 19170934, 18156220
- FSD1 (AT4G25100), Fe superoxide dismutase 1: PMID 17112521

Repressed targets (3):
- LOX3 (AT1G17420), lipoxygenase 3: PMID 20140232
- JAZ1 (AT1G19180), jasmonate-zim-domain protein 1: PMID 20140232
- LTI78 (AT5G52310), low-temperature-responsive protein 78 (LTI78) / desiccation-responsive protein 29A (RD29A): PMID 12032082

Regulon: STZ regulon
Regulator gene: AT1G27730, salt tolerance zinc finger
